ModelSEED biochemistry: EC 1.4.4

10 reactions.

rxn24277 | RXN-7262.c | H2O + Methanamine + Acetylphosphate => Phosphate + 3 H+ + Sarcosine | EC 1.4.4.-; MetaCyc RXN-7262; not balanced as written (CI:-2)
rxn41174 | unnamed reaction | Phosphate + H+ + Sarcosine + Donor-H2 <=> H2O + Methanamine + Acetylphosphate + Acceptor | EC 1.4.4.-; MetaCyc RXN-7262; not balanced as written (CPDFORMERROR)
rxn00908 | glycine synthase | NAD + Glycine + Tetrahydrofolate <=> NADH + CO2 + NH3 + 5-10-Methylenetetrahydrofolate | EC 1.4.4.2, 1.8.1.4, 2.1.2.10; KEGG R01221; MetaCyc GCVMULTI-RXN; BiGG GCV1_2, GLYCL, GLYCL_2, GLYCLm; Rhea 27758, 27759, 27760, 27761; also called Aminomethyltransferase; Glycine Cleavage System; glycine cleavage system
rxn06377 | glycine:lipoylprotein oxidoreductase (decarboxylating and acceptor-aminomethylating) | Glycine + H+ + Lipoylprotein <=> CO2 + S-Aminomethyldihydrolipoylprotein | EC 1.4.4.2; KEGG R03425; BiGG GCCa, GCCam; also called acceptor-aminomethylating); glycine-cleavage complex (lipoylprotein); glycine:lipoylprotein oxidoreductase (decarboxylating and
rxn19763 | GCVMULTI-RXN.m | NAD + Glycine + Tetrahydrofolate <=> NADH + CO2 + NH3 + 5-10-Methylenetetrahydrofolate | EC 1.4.4.2, 1.8.1.4, 2.1.2.10; KEGG R01221; MetaCyc GCVMULTI-RXN; BiGG GCV1_2, GLYCL, GLYCL_2, GLYCLm; Rhea 27758, 27759, 27760, 27761; also called Aminomethyltransferase; Glycine Cleavage System; glycine cleavage system; glycine synthase; obsolete duplicate of rxn00908, rxn30025, rxn30388
rxn19764 | glycine:H-protein-lipoyllysine oxidoreductase (decarboxylating, acceptor-amino-methylating) | Glycine + H+ + PROTEIN-LIPOYLLYSINE <=> CO2 + AMINOMETHYLDIHYDROLIPOYL-GCVH | EC 1.4.4.2; MetaCyc GCVP-RXN; also called P-protein; glycine decarboxylase; glycine dehydrogenase (decarboxylating); glycine-cleavage complex
rxn19765 | glycine:H-protein-lipoyllysine oxidoreductase (decarboxylating, acceptor-amino-methylating) | Glycine + H+ + PROTEIN-LIPOYLLYSINE <=> CO2 + AMINOMETHYLDIHYDROLIPOYL-GCVH | EC 1.4.4.2; MetaCyc GCVP-RXN; also called P-protein; glycine decarboxylase; glycine dehydrogenase (decarboxylating); glycine-cleavage complex; obsolete duplicate of rxn19764
rxn30025 | Glycine Cleavage System | NAD + Glycine + Tetrahydrofolate <=> NADH + CO2 + NH3 + 5-10-Methylenetetrahydrofolate | EC 1.4.4.2, 1.8.1.4, 2.1.2.10; KEGG R01221; MetaCyc GCVMULTI-RXN; BiGG GCV1_2, GLYCL, GLYCL_2, GLYCLm; Rhea 27758, 27759, 27760, 27761; also called Aminomethyltransferase; glycine synthase; obsolete duplicate of rxn00908, rxn19763, rxn30388
rxn30384 | glycine-cleavage complex (lipoylprotein), mitochondrial | Glycine + H+ + Lipoylprotein <=> CO2 + S-Aminomethyldihydrolipoylprotein | EC 1.4.4.2; KEGG R03425; BiGG GCCa, GCCam; also called acceptor-aminomethylating); glycine-cleavage complex (lipoylprotein); glycine:lipoylprotein oxidoreductase (decarboxylating and; glycine:lipoylprotein oxidoreductase (decarboxylating and acceptor-aminomethylating); obsolete duplicate of rxn06377
rxn30388 | glycine cleavage system, mitochondrial | NAD + Glycine + Tetrahydrofolate <=> NADH + CO2 + NH3 + 5-10-Methylenetetrahydrofolate | EC 1.4.4.2, 1.8.1.4, 2.1.2.10; KEGG R01221; MetaCyc GCVMULTI-RXN; BiGG GCV1_2, GLYCL, GLYCL_2, GLYCLm; Rhea 27758, 27759, 27760, 27761; also called Aminomethyltransferase; Glycine Cleavage System; glycine cleavage system; glycine synthase; obsolete duplicate of rxn00908, rxn19763, rxn30025